Sufentanil Action Pathway (SMP0000417, PW000423)

Organism: Homo sapiens
Category: Metabolite Pathway / Drug Action

Summary
Sufentanil is a pharmacologically-active synthetic small molecule derived from fentanyl and belongs to a class of drugs called opioids. Opioids are therapeutically employed to achieve analgesia. Sufentanil’s rapid mechanism of action primarily involves its agonistic effects on mu-type opioid receptors which are inhibitory G-coupled protein receptors and lead to the inhibition of adenylate cyclase and decrease in cAMP production. It also inhibits nociceptive neurotransmitter release and induces membrane hyperpolarization. Analgesia, anesthesia, and respiratory depression are a consequence of remifentanial’s action.

Proteins
Sodium/potassium-transporting ATPase subunit alpha-3 (ATP1A3, P13637); Alpha-1A adrenergic receptor (ADRA1A, P35348); Glutamate [NMDA] receptor subunit 3A (GRIN3A, Q8TCU5); Sodium channel subunit beta-1 (SCN1B, Q07699); ATPase, (Na+)/K+ transporting, beta 4 polypeptide (B7ZKV8); Beta-endorphin (POMC, P01203); Sodium channel protein type 10 subunit alpha (SCN10A, Q9Y5Y9); Sodium/potassium-transporting ATPase subunit gamma (FXYD2, P54710); Sodium/potassium-transporting ATPase subunit beta-3 (ATP1B3, P54709); Sodium-dependent noradrenaline transporter (SLC6A2, P23975); Neuroendocrine convertase 2 (PCSK2, P16519); Neuronal acetylcholine receptor subunit alpha-4 (CHRNA4, P43681); Pro-opiomelanocortin (POMC, P01189); D(1A) dopamine receptor (DRD1, P21728); Neuronal acetylcholine receptor subunit beta-2 (CHRNB2, P17787); Sodium-dependent serotonin transporter (SLC6A4, P31645); Sodium/potassium-transporting ATPase subunit beta-1 (ATP1B1, P05026); Sodium/potassium-transporting ATPase subunit beta-2 (ATP1B2, P14415); Sodium/potassium-transporting ATPase subunit alpha-4 (ATP1A4, Q13733); Sodium/potassium-transporting ATPase subunit alpha-1 (ATP1A1, P05023); Voltage-dependent calcium channel subunit alpha-2/delta-2 (CACNA2D2, Q9NY47); Sodium-dependent dopamine transporter (SLC6A3, Q01959); Voltage-dependent P/Q-type calcium channel subunit alpha-1A (CACNA1A, O00555); Mu-type opioid receptor (OPRM1, P35372); Glutamate [NMDA] receptor subunit zeta-1 (GRIN1, Q05586); 5-hydroxytryptamine receptor 1A (HTR1A, P08908); Voltage-dependent L-type calcium channel subunit beta-1 (CACNB1, Q02641); Kv channel-interacting protein 2 (KCNIP2, Q9NS61); Glutamate [NMDA] receptor subunit epsilon-1 (GRIN2A, Q12879); Potassium voltage-gated channel subfamily D member 2 (KCND2, Q9NZV8); Sodium/potassium-transporting ATPase subunit alpha-2 (ATP1A2, P50993)

Metabolites
Adenosine diphosphate; Adenosine triphosphate; Calcium; Dopamine; Norepinephrine; Phosphate; Potassium; Serotonin; Sodium; Sufentanil; Water

Steps
1. Transport: Potassium [Cytoplasm] => Potassium [Extracellular Space]; transporter: Nicotinic Acetylcholine Receptor (CHRNB2, CHRNA4), Voltage Gated Potassium Channel (KCND2, KCNIP2)
2. Transport: Sodium [Extracellular Space] => Sodium [Cytoplasm]; transporter: Sodium channel (SCN10A, SCN1B), Nicotinic Acetylcholine Receptor (CHRNB2, CHRNA4)
3. Transport: Calcium [Extracellular Space] => Calcium [Cytoplasm]; transporter: L type Calcium channel (CACNA2D2, CACNB1, CACNA1A), Nicotinic Acetylcholine Receptor (CHRNB2, CHRNA4), Glutamate receptor ionotropic (GRIN3A, GRIN2A, GRIN1)
4. Transport: Norepinephrine => Norepinephrine [Extracellular Space]
5. Transport: Sodium [Extracellular Space] + Norepinephrine [Extracellular Space] => Norepinephrine + Sodium; transporter: Sodium-dependent noradrenaline transporter (SLC6A2)
6. Transport: Serotonin => Serotonin [Extracellular Space]
7. Transport: Sodium [Extracellular Space] + Serotonin [Extracellular Space] => Serotonin + Sodium; transporter: Sodium-dependent serotonin transporter (SLC6A4)
8. Transport: Sodium [Extracellular Space] + Dopamine [Extracellular Space] => Dopamine + Sodium; transporter: Sodium-dependent dopamine transporter (SLC6A3)
9. Transport: Dopamine => Dopamine [Extracellular Space]
10. Adenosine triphosphate [Neuron, Cytoplasm] + Water [Neuron, Cytoplasm] + 3 Sodium [Neuron, Cytoplasm] + 2 Potassium [Neuron, Extracellular Space] => Adenosine diphosphate [Neuron, Cytoplasm] + Phosphate [Neuron, Cytoplasm] + 3 Sodium [Neuron, Extracellular Space] + 2 Potassium [Neuron, Cytoplasm]; catalyst: Sodium/potassium ATPase (ATP1A3, ATP1A2, FXYD2, ATP1B3, ATP1A4, ATP1B2, ATP1B1, ATP1A1) in Cell Membrane; EC 3.6.3.9
11. Pro-opiomelanocortin (POMC) => Beta-endorphin (POMC); catalyst: Neuroendocrine convertase 2 (PCSK2); EC 3.4.21.94
12. Transport: Beta-endorphin (POMC) => Beta-endorphin (POMC) [Extracellular Space]

Regulation
Activation (+): Norepinephrine activation of Alpha-1A adrenergic receptor; Alpha-1A adrenergic receptor (ADRA1A) [Cell Membrane]; Norepinephrine [Extracellular Space]
Activation (+): Dopamine activation of dopamine receptor; Dopamine [Extracellular Space]; D(1A) dopamine receptor (DRD1) [Cell Membrane]
Activation (+): Sufentanil activation of Mu-type opioid receptor; Sufentanil; Mu-type opioid receptor (OPRM1) [Cell Membrane]
Activation (+): Beta-Endorphin activation of Mu-Type Receptor; Beta-endorphin (POMC) [Extracellular Space]; Mu-type opioid receptor (OPRM1) [Cell Membrane]
Activation (+): Serotonin activate of 5-hydroxytryptamine receptor 1A; 5-hydroxytryptamine receptor 1A (HTR1A) [Cell Membrane]; Serotonin [Extracellular Space]

Linked pathways
Sufentanil activation of Mu-type opioid receptor; Beta-Endorphin activation of Mu-Type Receptor; Serotonin activate of 5-hydroxytryptamine receptor 1A; Norepinephrine activation of Alpha-1A adrenergic receptor; Dopamine activation of dopamine receptor

References
PMID 26516461, PMID 18443637, PMID 29126136, PMID 7905839, PMID 7957926, PMID 7891175, PMID 11176968, PMID 10049321, PMID 8898206, PMID 1385409, PMID 1309651, PMID 7916667, PMID 9880589, PMID 10766861, PMID 10762351, PMID 9839820, PMID 16641997